MNXR206751: reaction in the MetaNetX namespace

Reaction: prostaglandin-c2 = prostaglandin B2
Mass and charge balanced.
Compounds:
- prostaglandin-c2 (MNXM1560467; vmhM:HC02207), C20H29O4, charge -1, SMILES CCCCC[C@H](O)/C=C/C1=CCC(=O)[C@@H]1C/C=C/CCCC(=O)[O-]
- prostaglandin B2 (MNXM727777; chebi:133391), C20H29O4, charge -1, SMILES CCCCC[C@H](O)/C=C/C1=C(C/C=C\CCCC(=O)[O-])C(=O)CC1

The same reaction in each source database:
- VMH RE3567C: prostaglandin-c2 => prostaglandin-b2
